archaeal flagellar protein FlaC
KEGG ortholog K07822
Symbol: flaC

[Functional classification]
- KEGG Orthology (KO) > Brite Hierarchies > Protein families: signaling and cellular processes > Secretion system
- KEGG Orthology (KO) > Brite Hierarchies > Protein families: signaling and cellular processes > Bacterial motility proteins
- Secretion system > Type II secretion system > Archaeal flagellar protein
- Bacterial motility proteins > Flagellar system > Archaeal flagellar assembly proteins

[Cross-references]
- COG: COG3352
